Organism: Mus musculus

Ligands in cell-cell communication lists:
Ctnnb1 (Catenin beta-1): listed by Ding 2016

Receptor: Carm1
Protein name: Histone-arginine methyltransferase CARM1